PAXIP1 (PAX interacting protein 1)
Homo sapiens, UbiBrowser, known E3 ligase substrates

E3 family: Other

Substrates (1):
- PCNA (proliferating cell nuclear antigen): PMID 22199232
